RAD51D: pathway-derived functional interactions
Reactome functional interaction network. Organism: Homo sapiens.

RAD51D is acted on by [catalysis, same complex, shared input] BLM, RMI1, RMI2, TOP3A.
RAD51D is acted on by [catalysis] EME1, GEN1, MUS81, RTEL1, SLX1A, SLX4, SPIDR.
RAD51D is acted on by [expression control] RAD21.
RAD51D is functionally linked, without direction, to [same complex, same reaction, shared input] FIGNL1, FIRRM.
RAD51D is functionally linked, without direction, to [same complex, shared input] ATM, BARD1, BRCA1, BRCA2, BRIP1, DNA2, EXO1, KAT5, MRE11, NBN, PALB2, RAD50, RAD51, RAD51AP1, RAD51B, RAD51C, RBBP8, SEM1, WRN, XRCC2, XRCC3.